# casK

Organism: Dictyostelium discoideum
Source: Gene Ontology annotations (dictyBase)

Targets (1):
- casK (Q02720), CK2 family protein kinase: target of protein kinase activity, direct assay, PMID 1488055

Regulator gene: DDB_G0276885, CK2 family protein kinase
